# Citramalate
KEGG compound C00815
Also called: Citramalic acid; alpha-Hydroxypyrotartaric acid; 2-Methylmalic acid

Properties:
- Formula: C5H8O5
- Exact mass: 148.0372
- Mol weight: 148.11

Reactions:
- Acetyl-CoA + Citramalate <=> Acetate + (3S)-Citramalyl-CoA (R02955, EC 2.8.3.11)

Cross-references:
- CAS: 2306-22-1
- PubChem: 4073
- ChEBI: 15584
- J-GLOBAL: J7.390C
